Signaling pathway model
A cytoplasmic prolyl hydroxylation and glycosylation pathway modifies Skp1 and regulates O2-dependent development in Dictyostelium. Christopher M. West, et al. Biochim Biophys Acta. ;1800(2):160-171. PMC2873859, Fig. 5

Signaling pathway model. A proposed scheme for O2-signaling via the Skp1 modification enzymes, Skp1 (as a subunit of E3(SCF)Ub-ligases), a hypothetical activator, and protein kinase A (PKA). See text for explanation. The dependent sequence of posttranslational modifications are shown vertically at the left, and the dependent sequence of developmental transitions is shown vertically on the right. Speculative aspects of the model, such as regulation of glycosyltransferases by Fuc and Gal (at the left), are denoted in pink. High O2 can override the pathway, as shown at the right.
